# BL0176 regulon

Organism: Bifidobacterium adolescentis ATCC 15703
Source: RegPrecise 3
Regulator type: Transcription factor
Size: 4 genes in 2 operons
Method: comparative genomics reconstruction; positions are relative to the first gene's start codon

Regulated operons:
Operon BAD_1526-xynD
  Site: TATATGTATCGTTACATATA at -148 (score 6.5)
  BAD_1526: Transcriptional regulator, LacI family
  xynD (BAD_1527): Endo-1,4-beta-xylanase
Operon nagA-abfA
  Site: TATATGTAACGATACATATA at -92 (score 6.5)
  nagA (BAD_1525): Alpha-N-acetylgalactosaminidase (EC 3.2.1.49)
  abfA (BAD_1524): Alpha-N-arabinofuranosidase (EC 3.2.1.55)

Biological process: Carbohydrate metabolism
Regulator family: LacI
Regulator locus tag: BAD_1526
Regulog: BL0176 - Bifidobacteriaceae
